GRIA4: pathway-derived functional interactions
Reactome functional interaction network. Organism: Homo sapiens.

GRIA4 acts on [activation] GRIN2A.
GRIA4 acts on and is acted on by [activation, catalysis] CAMK2A, CAMK2B.
GRIA4 acts on and is acted on by [activation, shared input] DLG1, DLG4.
GRIA4 acts on and is acted on by [activation] ACTN2, DLG2, DLG3, GRIN1, GRIN2B, LRRC7, NEFL.
GRIA4 is acted on by [activation, catalysis] CAMK2D, CAMK2G.
GRIA4 is acted on by [catalysis] NSF, PRKCA, PRKCB, PRKCG.
GRIA4 is functionally linked, without direction, to [same complex, shared input] LRFN1.
GRIA4 is functionally linked, without direction, to [same complex] GRIA1, GRIA2.
GRIA4 is functionally linked, without direction, to [same reaction] CALM3.
GRIA4 is functionally linked, without direction, to [shared input] AKAP5, AP2A1, AP2A2, AP2B1, AP2M1, AP2S1, CACNG2, CACNG3, CACNG4, CACNG8, EPB41L1, GRIP1, GRIP2, MDM2, MYO6.
GRIA4 is inhibited by (-) [inhibition, shared input] PICK1.
GRIA4 is inhibited by (-) [inhibition] TSPAN7.